Curated chemical-gene interactions, Comparative Toxicogenomics Database (part 7 of 11)
Organism: Mus musculus

- [diethyl phthalate co-treated with Diethylhexyl Phthalate co-treated with diisononyl phthalate co-treated with the compound co-treated with diisobutyl phthalate co-treated with butylbenzyl phthalate] affects the expression of NOL4 mRNA (PMID 39150890)
- [diethyl phthalate co-treated with Diethylhexyl Phthalate co-treated with diisononyl phthalate co-treated with the compound co-treated with diisobutyl phthalate co-treated with butylbenzyl phthalate] affects the expression of NOS2 mRNA (PMID 39150890)
- 3-methyladenine inhibits the reaction [the compound results in decreased expression of NOTCH2 protein alternative form] (PMID 37277016)
- Melatonin inhibits the reaction [the compound results in decreased expression of NOTCH2 protein alternative form] (PMID 37277016)
- [diethyl phthalate co-treated with Diethylhexyl Phthalate co-treated with diisononyl phthalate co-treated with the compound co-treated with diisobutyl phthalate co-treated with butylbenzyl phthalate] affects the expression of NOTCH4 mRNA (PMID 39150890)
- [diethyl phthalate co-treated with Diethylhexyl Phthalate co-treated with diisononyl phthalate co-treated with the compound co-treated with diisobutyl phthalate co-treated with butylbenzyl phthalate] affects the expression of NPL mRNA (PMID 39150890)
- Resveratrol inhibits the reaction [the compound results in decreased expression of NQO1 protein] (PMID 33254669)
- [sulforaphane co-treated with the compound] results in increased expression of NQO1 protein (PMID 28295950)
- [Diethylhexyl Phthalate co-treated with the compound co-treated with butylbenzyl phthalate co-treated with 4-nonylphenol co-treated with 4-tert-octylphenol] results in increased expression of NR1H2 mRNA (PMID 28611354)
- [diethyl phthalate co-treated with Diethylhexyl Phthalate co-treated with diisononyl phthalate co-treated with the compound co-treated with diisobutyl phthalate co-treated with butylbenzyl phthalate] affects the expression of NR1H4 mRNA (PMID 39150890)
- the compound binds to and results in increased activity of NR1I2 protein (PMID 33049310)
- [diethyl phthalate co-treated with the compound co-treated with butylbenzyl phthalate co-treated with diisodecyl phthalate co-treated with bis(2-propylheptyl)phthalate co-treated with bisphenol A co-treated with 3,5,6-trichloro-2-pyridinol co-treated with 3-phenoxybenzoic acid co-treated with Dichlorodiphenyl Dichloroethylene] affects the expression of NR3C1 mRNA (PMID 32518293)
- [diethyl phthalate co-treated with the compound co-treated with butylbenzyl phthalate co-treated with diisodecyl phthalate co-treated with bis(2-propylheptyl)phthalate co-treated with bisphenol A co-treated with 3,5,6-trichloro-2-pyridinol co-treated with 3-phenoxybenzoic acid co-treated with Dichlorodiphenyl Dichloroethylene] results in decreased expression of NR3C2 mRNA (PMID 32518293)
- [diethyl phthalate co-treated with Diethylhexyl Phthalate co-treated with diisononyl phthalate co-treated with the compound co-treated with diisobutyl phthalate co-treated with butylbenzyl phthalate] affects the expression of NR4A1 mRNA (PMID 39150890)
- [diethyl phthalate co-treated with Diethylhexyl Phthalate co-treated with diisononyl phthalate co-treated with the compound co-treated with diisobutyl phthalate co-treated with butylbenzyl phthalate] affects the expression of NR4A2 mRNA (PMID 39150890)
- [diethyl phthalate co-treated with Diethylhexyl Phthalate co-treated with diisononyl phthalate co-treated with the compound co-treated with diisobutyl phthalate co-treated with butylbenzyl phthalate] affects the expression of NR4A3 mRNA (PMID 39150890)
- [diethyl phthalate co-treated with Diethylhexyl Phthalate co-treated with diisononyl phthalate co-treated with the compound co-treated with diisobutyl phthalate co-treated with butylbenzyl phthalate] affects the expression of NRBP2 mRNA (PMID 39150890)
- [diethyl phthalate co-treated with Diethylhexyl Phthalate co-treated with diisononyl phthalate co-treated with the compound co-treated with diisobutyl phthalate co-treated with butylbenzyl phthalate] affects the expression of NSG1 mRNA (PMID 39150890)
- [diethyl phthalate co-treated with Diethylhexyl Phthalate co-treated with diisononyl phthalate co-treated with the compound co-treated with diisobutyl phthalate co-treated with butylbenzyl phthalate] affects the expression of NTN4 mRNA (PMID 39150890)
- [diethyl phthalate co-treated with Diethylhexyl Phthalate co-treated with diisononyl phthalate co-treated with the compound co-treated with diisobutyl phthalate co-treated with butylbenzyl phthalate] affects the expression of NUP210 mRNA (PMID 39150890)
- [the compound co-treated with Nanotubes, Carbon] results in decreased expression of NUP85 protein (PMID 34864091)
- [diethyl phthalate co-treated with Diethylhexyl Phthalate co-treated with diisononyl phthalate co-treated with the compound co-treated with diisobutyl phthalate co-treated with butylbenzyl phthalate] affects the expression of NXF3 mRNA (PMID 39150890)
- [bisphenol A co-treated with Diethylhexyl Phthalate co-treated with diethyl phthalate co-treated with diisononyl phthalate co-treated with di-n-octyl phthalate co-treated with the compound co-treated with butylbenzyl phthalate co-treated with diisodecyl phthalate] results in decreased expression of OCLN protein (PMID 37364641)
- [diethyl phthalate co-treated with Diethylhexyl Phthalate co-treated with diisononyl phthalate co-treated with the compound co-treated with diisobutyl phthalate co-treated with butylbenzyl phthalate] affects the expression of OLFML3 mRNA (PMID 39150890)
- [diethyl phthalate co-treated with Diethylhexyl Phthalate co-treated with diisononyl phthalate co-treated with the compound co-treated with diisobutyl phthalate co-treated with butylbenzyl phthalate] affects the expression of OPRL1 mRNA (PMID 39150890)
- [diethyl phthalate co-treated with Diethylhexyl Phthalate co-treated with diisononyl phthalate co-treated with the compound co-treated with diisobutyl phthalate co-treated with butylbenzyl phthalate] affects the expression of OR5M3B mRNA (PMID 39150890)
- [diethyl phthalate co-treated with Diethylhexyl Phthalate co-treated with diisononyl phthalate co-treated with the compound co-treated with diisobutyl phthalate co-treated with butylbenzyl phthalate] affects the expression of OR6C69B mRNA (PMID 39150890)
- [diethyl phthalate co-treated with Diethylhexyl Phthalate co-treated with diisononyl phthalate co-treated with the compound co-treated with diisobutyl phthalate co-treated with butylbenzyl phthalate] affects the expression of OSGIN2 mRNA (PMID 39150890)
- [diethyl phthalate co-treated with the compound co-treated with butylbenzyl phthalate co-treated with diisodecyl phthalate co-treated with bis(2-propylheptyl)phthalate co-treated with bisphenol A co-treated with 3,5,6-trichloro-2-pyridinol co-treated with 3-phenoxybenzoic acid co-treated with Dichlorodiphenyl Dichloroethylene] results in increased expression of OXT mRNA (PMID 32518293)
- [diethyl phthalate co-treated with the compound co-treated with butylbenzyl phthalate co-treated with diisodecyl phthalate co-treated with bis(2-propylheptyl)phthalate co-treated with bisphenol A co-treated with 3,5,6-trichloro-2-pyridinol co-treated with 3-phenoxybenzoic acid co-treated with Dichlorodiphenyl Dichloroethylene] results in increased expression of OXTR mRNA (PMID 32518293)
- [diethyl phthalate co-treated with Diethylhexyl Phthalate co-treated with diisononyl phthalate co-treated with the compound co-treated with diisobutyl phthalate co-treated with butylbenzyl phthalate] affects the expression of P4HA2 mRNA (PMID 39150890)
- [diethyl phthalate co-treated with Diethylhexyl Phthalate co-treated with diisononyl phthalate co-treated with the compound co-treated with diisobutyl phthalate co-treated with butylbenzyl phthalate] affects the expression of PALMD mRNA (PMID 39150890)
- [diethyl phthalate co-treated with Diethylhexyl Phthalate co-treated with diisononyl phthalate co-treated with the compound co-treated with diisobutyl phthalate co-treated with butylbenzyl phthalate] affects the expression of PAPSS2 mRNA (PMID 39150890)
- [diethyl phthalate co-treated with Diethylhexyl Phthalate co-treated with diisononyl phthalate co-treated with the compound co-treated with diisobutyl phthalate co-treated with butylbenzyl phthalate] results in increased expression of PBX3 mRNA (PMID 40323316)
- [diethyl phthalate co-treated with Diethylhexyl Phthalate co-treated with diisononyl phthalate co-treated with the compound co-treated with diisobutyl phthalate co-treated with butylbenzyl phthalate] affects the expression of PCCA mRNA (PMID 39150890)
- [diethyl phthalate co-treated with Diethylhexyl Phthalate co-treated with diisononyl phthalate co-treated with the compound co-treated with diisobutyl phthalate co-treated with butylbenzyl phthalate] affects the expression of PCDHGA11 mRNA (PMID 39150890)
- [bisphenol A co-treated with Diethylhexyl Phthalate co-treated with the compound co-treated with butylbenzyl phthalate co-treated with diethyl phthalate co-treated with di-n-octyl phthalate co-treated with diisodecyl phthalate co-treated with diisononyl phthalate] results in increased expression of PCK1 mRNA (PMID 35739755)
- [diethyl phthalate co-treated with Diethylhexyl Phthalate co-treated with diisononyl phthalate co-treated with the compound co-treated with diisobutyl phthalate co-treated with butylbenzyl phthalate] affects the expression of PCSK1N mRNA (PMID 39150890)
- [diethyl phthalate co-treated with Diethylhexyl Phthalate co-treated with diisononyl phthalate co-treated with the compound co-treated with diisobutyl phthalate co-treated with butylbenzyl phthalate] affects the expression of PCSK2 mRNA (PMID 39150890)
- [diethyl phthalate co-treated with Diethylhexyl Phthalate co-treated with diisononyl phthalate co-treated with the compound co-treated with diisobutyl phthalate co-treated with butylbenzyl phthalate] affects the expression of PCSK5 mRNA (PMID 39150890)
- [diethyl phthalate co-treated with Diethylhexyl Phthalate co-treated with the compound co-treated with diisobutyl phthalate co-treated with diisononyl phthalate co-treated with butylbenzyl phthalate] results in decreased secretion of PCSK9 protein (PMID 38954831)
- [diethyl phthalate co-treated with Diethylhexyl Phthalate co-treated with diisononyl phthalate co-treated with the compound co-treated with diisobutyl phthalate co-treated with butylbenzyl phthalate] affects the expression of PCYT1A mRNA (PMID 39150890)
- [diethyl phthalate co-treated with Diethylhexyl Phthalate co-treated with diisononyl phthalate co-treated with the compound co-treated with diisobutyl phthalate co-treated with butylbenzyl phthalate] affects the expression of PDE1B mRNA (PMID 39150890)
- [diethyl phthalate co-treated with Diethylhexyl Phthalate co-treated with diisononyl phthalate co-treated with the compound co-treated with diisobutyl phthalate co-treated with butylbenzyl phthalate] affects the expression of PDE3A mRNA (PMID 39150890)
- [diethyl phthalate co-treated with Diethylhexyl Phthalate co-treated with diisononyl phthalate co-treated with the compound co-treated with diisobutyl phthalate co-treated with butylbenzyl phthalate] affects the expression of PDE3B mRNA (PMID 39150890)
- [diethyl phthalate co-treated with Diethylhexyl Phthalate co-treated with diisononyl phthalate co-treated with the compound co-treated with diisobutyl phthalate co-treated with butylbenzyl phthalate] affects the expression of PDE4B mRNA (PMID 39150890)
- [diethyl phthalate co-treated with Diethylhexyl Phthalate co-treated with diisononyl phthalate co-treated with the compound co-treated with diisobutyl phthalate co-treated with butylbenzyl phthalate] affects the expression of PDE4D mRNA (PMID 39150890)
- [diethyl phthalate co-treated with Diethylhexyl Phthalate co-treated with the compound co-treated with diisobutyl phthalate co-treated with diisononyl phthalate co-treated with butylbenzyl phthalate] results in increased secretion of PDGFB protein (PMID 38954831)
- [diethyl phthalate co-treated with Diethylhexyl Phthalate co-treated with diisononyl phthalate co-treated with the compound co-treated with diisobutyl phthalate co-treated with butylbenzyl phthalate] affects the expression of PDGFC mRNA (PMID 39150890)
- [Diethylhexyl Phthalate co-treated with the compound co-treated with butylbenzyl phthalate co-treated with 4-nonylphenol co-treated with 4-tert-octylphenol] results in decreased expression of PDIA3 mRNA (PMID 30698749)
- [bisphenol A co-treated with Diethylhexyl Phthalate co-treated with diethyl phthalate co-treated with diisononyl phthalate co-treated with di-n-octyl phthalate co-treated with the compound co-treated with butylbenzyl phthalate co-treated with diisodecyl phthalate] results in decreased expression of PDK3 mRNA (PMID 37364641)
- [bisphenol A co-treated with Diethylhexyl Phthalate co-treated with diethyl phthalate co-treated with diisononyl phthalate co-treated with di-n-octyl phthalate co-treated with the compound co-treated with butylbenzyl phthalate co-treated with diisodecyl phthalate] results in decreased expression of PDK4 mRNA (PMID 37364641)
- [diethyl phthalate co-treated with Diethylhexyl Phthalate co-treated with diisononyl phthalate co-treated with the compound co-treated with diisobutyl phthalate co-treated with butylbenzyl phthalate] results in increased expression of PDK4 mRNA (PMID 39150890)
- [the compound co-treated with Nanotubes, Carbon] results in increased expression of PDLIM5 protein (PMID 34864091)
- [the compound co-treated with Nanotubes, Carbon] results in decreased expression of PDLIM7 protein (PMID 34864091)
- [diethyl phthalate co-treated with Diethylhexyl Phthalate co-treated with diisononyl phthalate co-treated with the compound co-treated with diisobutyl phthalate co-treated with butylbenzyl phthalate] affects the expression of PDZRN3 mRNA (PMID 39150890)
- [diethyl phthalate co-treated with Diethylhexyl Phthalate co-treated with diisononyl phthalate co-treated with the compound co-treated with diisobutyl phthalate co-treated with butylbenzyl phthalate] affects the expression of PEG13 mRNA (PMID 39150890)
- [diethyl phthalate co-treated with Diethylhexyl Phthalate co-treated with diisononyl phthalate co-treated with the compound co-treated with diisobutyl phthalate co-treated with butylbenzyl phthalate] affects the expression of PER1 mRNA (PMID 39150890)
- [diethyl phthalate co-treated with Diethylhexyl Phthalate co-treated with diisononyl phthalate co-treated with the compound co-treated with diisobutyl phthalate co-treated with butylbenzyl phthalate] affects the expression of PEX5L mRNA (PMID 39150890)
- [bisphenol A co-treated with Diethylhexyl Phthalate co-treated with diethyl phthalate co-treated with diisononyl phthalate co-treated with di-n-octyl phthalate co-treated with the compound co-treated with butylbenzyl phthalate co-treated with diisodecyl phthalate] results in decreased expression of PFKP mRNA (PMID 37364641)
- [diethyl phthalate co-treated with Diethylhexyl Phthalate co-treated with diisononyl phthalate co-treated with the compound co-treated with diisobutyl phthalate co-treated with butylbenzyl phthalate] affects the expression of PFN2 mRNA (PMID 39150890)
- [bisphenol A co-treated with Diethylhexyl Phthalate co-treated with diethyl phthalate co-treated with diisononyl phthalate co-treated with di-n-octyl phthalate co-treated with the compound co-treated with butylbenzyl phthalate co-treated with diisodecyl phthalate] results in decreased expression of PGAM1 mRNA (PMID 37364641)
- [Diethylhexyl Phthalate co-treated with the compound co-treated with butylbenzyl phthalate co-treated with 4-nonylphenol co-treated with 4-tert-octylphenol] results in increased expression of PGAM1 mRNA (PMID 30698749)
- [Diethylhexyl Phthalate co-treated with the compound co-treated with butylbenzyl phthalate co-treated with 4-nonylphenol co-treated with 4-tert-octylphenol] results in increased expression of PGAM1 protein (PMID 30698749)
- [Diethylhexyl Phthalate co-treated with the compound co-treated with butylbenzyl phthalate co-treated with 4-nonylphenol co-treated with 4-tert-octylphenol] results in decreased expression of PGP mRNA (PMID 30698749)
- [diethyl phthalate co-treated with Diethylhexyl Phthalate co-treated with diisononyl phthalate co-treated with the compound co-treated with diisobutyl phthalate co-treated with butylbenzyl phthalate] affects the expression of PHOSPHO1 mRNA (PMID 39150890)
- [diethyl phthalate co-treated with Diethylhexyl Phthalate co-treated with diisononyl phthalate co-treated with the compound co-treated with diisobutyl phthalate co-treated with butylbenzyl phthalate] affects the expression of PHTF1 mRNA (PMID 39150890)
- ginsenoside Rg1 inhibits the reaction [the compound results in decreased expression of PIK3CA mRNA] (PMID 33331133)
- the compound promotes the reaction [[Streptozocin co-treated with Dietary Fats] results in decreased expression of PIK3CB protein] (PMID 29526571)
- L 783281 inhibits the reaction [the compound promotes the reaction [[Streptozocin co-treated with Dietary Fats] results in decreased expression of PIK3CB protein]] (PMID 29526571)
- the compound promotes the reaction [Diethylhexyl Phthalate results in decreased expression of PIK3CG mRNA] (PMID 33091774)
- the compound promotes the reaction [Diethylhexyl Phthalate results in decreased expression of PIK3CG protein] (PMID 33091774)
- [bisphenol A co-treated with Diethylhexyl Phthalate co-treated with the compound co-treated with butylbenzyl phthalate co-treated with diethyl phthalate co-treated with di-n-octyl phthalate co-treated with diisodecyl phthalate co-treated with diisononyl phthalate] results in increased expression of PIK3R1 protein (PMID 35739755)
- [bisphenol A co-treated with Diethylhexyl Phthalate co-treated with diethyl phthalate co-treated with diisononyl phthalate co-treated with di-n-octyl phthalate co-treated with the compound co-treated with butylbenzyl phthalate co-treated with diisodecyl phthalate] results in increased expression of PIK3R1 protein (PMID 37364641)
- [diethyl phthalate co-treated with Diethylhexyl Phthalate co-treated with diisononyl phthalate co-treated with the compound co-treated with diisobutyl phthalate co-treated with butylbenzyl phthalate] affects the expression of PLAU mRNA (PMID 39150890)
- [diethyl phthalate co-treated with Diethylhexyl Phthalate co-treated with diisononyl phthalate co-treated with the compound co-treated with diisobutyl phthalate co-treated with butylbenzyl phthalate] affects the expression of PLCL2 mRNA (PMID 39150890)
- [diethyl phthalate co-treated with the compound co-treated with diisobutyl phthalate co-treated with Diethylhexyl Phthalate co-treated with butylbenzyl phthalate co-treated with diisononyl phthalate] results in increased expression of PLIN1 mRNA (PMID 37021957)
- [diethyl phthalate co-treated with Diethylhexyl Phthalate co-treated with diisononyl phthalate co-treated with the compound co-treated with diisobutyl phthalate co-treated with butylbenzyl phthalate] results in increased expression of PLIN1 mRNA (PMID 39150890)
- [diethyl phthalate co-treated with Diethylhexyl Phthalate co-treated with diisononyl phthalate co-treated with the compound co-treated with diisobutyl phthalate co-treated with butylbenzyl phthalate] affects the expression of PLIN2 mRNA (PMID 39150890)
- [diethyl phthalate co-treated with Diethylhexyl Phthalate co-treated with diisononyl phthalate co-treated with the compound co-treated with diisobutyl phthalate co-treated with butylbenzyl phthalate] affects the expression of PLIN5 mRNA (PMID 39150890)
- [diethyl phthalate co-treated with Diethylhexyl Phthalate co-treated with diisononyl phthalate co-treated with the compound co-treated with diisobutyl phthalate co-treated with butylbenzyl phthalate] affects the expression of PLPP3 mRNA (PMID 39150890)
- [diethyl phthalate co-treated with Diethylhexyl Phthalate co-treated with diisononyl phthalate co-treated with the compound co-treated with diisobutyl phthalate co-treated with butylbenzyl phthalate] affects the expression of PLPP7 mRNA (PMID 39150890)
- [diethyl phthalate co-treated with Diethylhexyl Phthalate co-treated with diisononyl phthalate co-treated with the compound co-treated with diisobutyl phthalate co-treated with butylbenzyl phthalate] results in increased expression of PLTP mRNA (PMID 39150890)
- [diethyl phthalate co-treated with Diethylhexyl Phthalate co-treated with diisononyl phthalate co-treated with the compound co-treated with diisobutyl phthalate co-treated with butylbenzyl phthalate] affects the expression of PLXNC1 mRNA (PMID 39150890)
- [the compound co-treated with Nanotubes, Carbon] results in increased expression of PPARA protein (PMID 38285958)
- [diethyl phthalate co-treated with Diethylhexyl Phthalate co-treated with the compound co-treated with diisononyl phthalate co-treated with diisobutyl phthalate co-treated with butylbenzyl phthalate] results in decreased expression of PPARA mRNA (PMID 28013214)
- the compound binds to and results in increased activity of PPARG protein (PMID 33049310)
- [diethyl phthalate co-treated with the compound co-treated with diisobutyl phthalate co-treated with Diethylhexyl Phthalate co-treated with butylbenzyl phthalate co-treated with diisononyl phthalate] results in decreased expression of PPARGC1A mRNA (PMID 37021957)
- [diethyl phthalate co-treated with Diethylhexyl Phthalate co-treated with diisononyl phthalate co-treated with the compound co-treated with diisobutyl phthalate co-treated with butylbenzyl phthalate] affects the expression of PRDM1 mRNA (PMID 39150890)
- [diethyl phthalate co-treated with Diethylhexyl Phthalate co-treated with diisononyl phthalate co-treated with the compound co-treated with diisobutyl phthalate co-treated with butylbenzyl phthalate] affects the expression of PRKAR2B mRNA (PMID 39150890)
- [the compound co-treated with Diethylhexyl Phthalate co-treated with butylbenzyl phthalate] affects the expression of PRKD1 protein (PMID 38995844)
- [diethyl phthalate co-treated with Diethylhexyl Phthalate co-treated with diisononyl phthalate co-treated with the compound co-treated with diisobutyl phthalate co-treated with butylbenzyl phthalate] affects the expression of PROCR mRNA (PMID 39150890)
- [the compound co-treated with Diethylhexyl Phthalate co-treated with butylbenzyl phthalate] affects the expression of PRPF8 protein (PMID 38995844)
- [diethyl phthalate co-treated with Diethylhexyl Phthalate co-treated with diisononyl phthalate co-treated with the compound co-treated with diisobutyl phthalate co-treated with butylbenzyl phthalate] affects the expression of PRSS23 mRNA (PMID 39150890)
- [diethyl phthalate co-treated with Diethylhexyl Phthalate co-treated with diisononyl phthalate co-treated with the compound co-treated with diisobutyl phthalate co-treated with butylbenzyl phthalate] affects the expression of PRXL2A mRNA (PMID 39150890)
- [Diethylhexyl Phthalate co-treated with the compound co-treated with butylbenzyl phthalate co-treated with 4-nonylphenol co-treated with 4-tert-octylphenol] results in increased expression of PSMB4 mRNA (PMID 30698749)
- [the compound co-treated with Nanotubes, Carbon] results in increased expression of PSMC4 protein (PMID 34864091)
- ginsenoside Rg1 inhibits the reaction [the compound results in increased expression of PTEN protein] (PMID 33331133)
- [diethyl phthalate co-treated with Diethylhexyl Phthalate co-treated with diisononyl phthalate co-treated with the compound co-treated with diisobutyl phthalate co-treated with butylbenzyl phthalate] affects the expression of PTGER2 mRNA (PMID 39150890)
- 3-(4-methylphenylsulfonyl)-2-propenenitrile inhibits the reaction [the compound results in increased expression of PTGS2 mRNA] (PMID 35605887)
- 3-(4-methylphenylsulfonyl)-2-propenenitrile inhibits the reaction [the compound results in increased expression of PTGS2 protein] (PMID 35605887)
- [diethyl phthalate co-treated with Diethylhexyl Phthalate co-treated with diisononyl phthalate co-treated with the compound co-treated with diisobutyl phthalate co-treated with butylbenzyl phthalate] affects the expression of PTGS2 mRNA (PMID 39150890)
- N-(2-cyclohexyloxy-4-nitrophenyl)methanesulfonamide inhibits the reaction [the compound results in increased expression of PTGS2 protein] (PMID 35605887)
- [bisphenol A co-treated with Diethylhexyl Phthalate co-treated with diethyl phthalate co-treated with diisononyl phthalate co-treated with di-n-octyl phthalate co-treated with the compound co-treated with butylbenzyl phthalate co-treated with diisodecyl phthalate] results in decreased expression of PTK2 protein (PMID 37364641)
- [diethyl phthalate co-treated with Diethylhexyl Phthalate co-treated with diisononyl phthalate co-treated with the compound co-treated with diisobutyl phthalate co-treated with butylbenzyl phthalate] affects the expression of PTPN5 mRNA (PMID 39150890)
- [diethyl phthalate co-treated with Diethylhexyl Phthalate co-treated with diisononyl phthalate co-treated with the compound co-treated with diisobutyl phthalate co-treated with butylbenzyl phthalate] affects the expression of PTPRN mRNA (PMID 39150890)
- [diethyl phthalate co-treated with Diethylhexyl Phthalate co-treated with the compound co-treated with diisobutyl phthalate co-treated with diisononyl phthalate co-treated with butylbenzyl phthalate] results in decreased secretion of PTX3 protein (PMID 38954831)
- the compound results in decreased expression of and results in decreased activity of RAC1 protein (PMID 30350139)
- RHOG protein inhibits the reaction [the compound results in decreased activity of RAC1 protein] (PMID 30350139)
- [diethyl phthalate co-treated with Diethylhexyl Phthalate co-treated with diisononyl phthalate co-treated with the compound co-treated with diisobutyl phthalate co-treated with butylbenzyl phthalate] affects the expression of RALGDS mRNA (PMID 39150890)
- [diethyl phthalate co-treated with Diethylhexyl Phthalate co-treated with diisononyl phthalate co-treated with the compound co-treated with diisobutyl phthalate co-treated with butylbenzyl phthalate] affects the expression of RAMP1 mRNA (PMID 39150890)
- [diethyl phthalate co-treated with Diethylhexyl Phthalate co-treated with diisononyl phthalate co-treated with the compound co-treated with diisobutyl phthalate co-treated with butylbenzyl phthalate] affects the expression of RARG mRNA (PMID 39150890)
- [diethyl phthalate co-treated with Diethylhexyl Phthalate co-treated with the compound co-treated with diisobutyl phthalate co-treated with diisononyl phthalate co-treated with butylbenzyl phthalate] results in decreased secretion of RARRES2 protein (PMID 38954831)
- [diethyl phthalate co-treated with Diethylhexyl Phthalate co-treated with diisononyl phthalate co-treated with the compound co-treated with diisobutyl phthalate co-treated with butylbenzyl phthalate] affects the expression of RASGEF1B mRNA (PMID 39150890)
- [diethyl phthalate co-treated with Diethylhexyl Phthalate co-treated with diisononyl phthalate co-treated with the compound co-treated with diisobutyl phthalate co-treated with butylbenzyl phthalate] affects the expression of RASL11B mRNA (PMID 39150890)
- [diethyl phthalate co-treated with Diethylhexyl Phthalate co-treated with the compound co-treated with diisobutyl phthalate co-treated with diisononyl phthalate co-treated with butylbenzyl phthalate] results in decreased secretion of RBP4 protein (PMID 38954831)
- [diethyl phthalate co-treated with Diethylhexyl Phthalate co-treated with diisononyl phthalate co-treated with the compound co-treated with diisobutyl phthalate co-treated with butylbenzyl phthalate] affects the expression of RBPMS mRNA (PMID 39150890)
- [diethyl phthalate co-treated with Diethylhexyl Phthalate co-treated with diisononyl phthalate co-treated with the compound co-treated with diisobutyl phthalate co-treated with butylbenzyl phthalate] affects the expression of RCAN2 mRNA (PMID 39150890)

Compound: Dibutyl Phthalate (MeSH D003993)
